Organism: Gorilla gorilla gorilla
Specific function: Acts as a transcriptional activator. Promotes cell proliferation by facilitating the cell cycle phase transition from the S to G2/M phase. Involved in both the hemin- and phorbol myristate acetate (PMA)-induced erythroid and megakaryocytic differentiation, respectively. Plays also a role as an inhibitor of cell apoptosis (By similarity).
Domains: zf-C2H2 (PF00096)

Associated metabolites
Phorbol myristate

Gene Ontology
Biological process: positive regulation of cell proliferation; negative regulation of apoptotic process; positive regulation of cell division; cell cycle; cell division; regulation of transcription from RNA polymerase II promoter; positive regulation of erythrocyte differentiation; positive regulation of kinase activity; positive regulation of megakaryocyte differentiation; cellular response to sodium dodecyl sulfate; positive regulation of cell cycle phase transition
Cellular component: nucleus; nucleolus; nucleoplasm
Molecular function: metal ion binding; RNA polymerase II core promoter proximal region sequence-specific DNA binding; DNA-binding transcription activator activity, RNA polymerase II-specific

Protein: Zinc finger protein 16 (gene ZNF16, UniProt A1YF12, HMDBP14023)